PTGS2 (prostaglandin-endoperoxide synthase 2 (prostaglandin G/H synthase and cyclooxygenase))
Signalling relations curated in SPIKE. Organism: Homo sapiens.

- Upstream: CREB1 activates (+) PTGS2 by transcription regulation [Wen 2010, PMID 21084670]
- Upstream: E2F1 activates (+) PTGS2 by transcription regulation. Generated from Curie catalysis cre977 and reaction () [Calzone 2008, PMID 18319725]
- Upstream: ERK activates (+) PTGS2 by transcription regulation. Arnon coment: the regulation is indirect [Naor 2007, PMID 17138645]
- Upstream: JNK activates (+) PTGS2 by transcription regulation. Arnon coment: Indirect regulation [Naor 2007, PMID 17138645]
- Upstream: MAPK14 activates (+) PTGS2 by transcription regulation [Naor 2007, PMID 17138645]
- Upstream: PLA2G6 activates (+) PTGS2 by transcription regulation. Aenon coment: possibly indirect [Naor 2007, PMID 17138645]
- Upstream: PNPLA8 activates (+) PTGS2 by transcription regulation [Naor 2007, PMID 17138645]
- Upstream: JUN activates (+) PTGS2 by transcription regulation [Naor 2007, PMID 17138645]
- Upstream: PPARG activates (+) PTGS2 by transcription regulation [Minge 2008, PMID 18309368]
- Upstream: ELAVL1 activates (+) PTGS2 by mrna stability [Zhang 2008, PMID 18449856] [Doller 2008, PMID 18285462]
- Upstream: FOXL2 activates (+) PTGS2 by transcription regulation [Batista 2007, PMID 17360647]
- Upstream: ERBB2 activates (+) PTGS2 by transcription regulation [Wang 2009, PMID 19861462]
- Upstream: AP-1_I activates (+) PTGS2 by transcription regulation [Guo 2001, PMID 11292836] [Janelle 2002, PMID 12068008]
- Upstream: NFkB activates (+) PTGS2 by transcription regulation [Catley 2003, PMID 12860389] [Wu 2003, PMID 12529332] [D'Acquisto 1997, PMID 9414121]
- Downstream: PTGS2 activates (+) PGF2a [Naor 2007, PMID 17138645]
- Downstream: PTGS2 activates (+) PGI2 [Naor 2007, PMID 17138645]
- Downstream: PTGS2 activates (+) PGE2 [Naor 2007, PMID 17138645]
- Interacts with: NUCB1 (IP) [PMID 16189514]; CAV1 (IP) [PMID 16189514]; EGFR [PMID 19531499]; TP53 (IP) [PMID 16713569]